Protein: Jak3 (Janus kinase 3)
Species: Mus musculus
Database: PhosphoSitePlus regulatory sites
Protein type: EC 2.7.10.2; KINASE; Kinase, protein; Protein kinase, TK; Protein kinase, tyrosine (non-receptor)
UniProt: Q62137

Modified sites with a known effect (2):
- Y781 phosphorylation: NGLITSDyELLSDPT | function: molecular association, regulation | protein binding: LNK (induced) | PMID 38417019
- Y820 phosphorylation: FEERHLKyISLLGKG | domain PK_Tyr_Ser-Thr | function: molecular association, regulation; phosphorylation | process: cell growth, inhibited; transcription, inhibited | protein binding: STAT5A (disrupted) | note: inhibits autophosphorylation and STAT5 phosphorylation | PMID 35192696
